# CalR regulon

Organism: Shewanella piezotolerans WP3
Source: RegPrecise 3
Regulator type: Transcription factor
Regulation mode: repressor
Size: 2 genes in 1 operons
Method: comparative genomics reconstruction; positions are relative to the first gene's start codon

Regulated operons:
Operon calB-calR
  Site: GACCGACTAATCAGTCGGTT at -50 (score 7.1)
  calB (swp_1052): Probable coniferyl aldehyde dehydrogenase (EC 1.2.1.68)
  calR (swp_1051): Transcriptional regulator, TetR family

Biological process: Utilization of aromatic compounds
Regulator family: TetR
Regulator locus tag: swp_1051
Regulog: CalR - Shewanellaceae
